A human disease entry

Genes
* NAGS (N-acetylglutamate synthase)
* CPS1 (carbamoyl-phosphate synthase 1)
* OTC (ornithine transcarbamylase)
* ASS1 (argininosuccinate synthase 1)
* ASL (argininosuccinate lyase)
* ARG1 (arginase 1)
* SLC25A15 (solute carrier family 25 member 15)
* SLC25A13 (solute carrier family 25 member 13)

Pathways
* Arginine biosynthesis (hsa00220)

Networks
* Urea cycle (nt06010)

Drugs
* Sodium phenylbutyrate
* Glycerol phenylbutyrate
* Sodium phenylacetate and sodium benzoate

This disease is Primary hyperammonemia (Urea cycle disorders).
KEGG disease H01398
Category: Inherited metabolic disorder

Hyperammonemia is a metabolic condition characterized by elevated levels of ammonia in the blood, and may result in irreversible brain damage if not treated early and thoroughly. Hyperammonemia can be classified into primary or secondary hyperammonemia depending on the underlying pathophysiology. Detoxification of ammonia is mainly accomplished by the urea cycle in periportal hepatocytes. If the urea cycle is directly affected by a defect of any of the involved enzymes or transporters, this results in primary hyperammonemia.

Subgroups
* N-acetylglutamate synthase deficiency
* Carbamoylphosphate synthetase 1 deficiency
* Ornithine carbamoyltransferase deficiency
* Citrullinemia
* Argininosuccinic aciduria
* Hyperargininemia
* Hyperammonemia-Hyperornithinemia-Homocitrullinuria syndrome

Classification
* Human diseases in ICD-11 classification > 05 Endocrine, nutritional or metabolic diseases > Metabolic disorders > Inborn errors of metabolism > 5C50  Inborn errors of amino acid or other organic acid metabolism
* Pathway-based classification of diseases > Amino acid metabolism > nt06010  Urea cycle

Cross-references
* ICD-11: 5C50.A
* MeSH: D022124 D056806

References
* Haberle J. Clinical and biochemical aspects of primary and secondary hyperammonemic disorders. Arch Biochem Biophys 536:101-8 (2013) doi:10.1016/j.abb.2013.04.009
* Wilkinson DJ et al. Ammonia metabolism, the brain and fatigue; revisiting the link. Prog Neurobiol 91:200-19 (2010) doi:10.1016/j.pneurobio.2010.01.012
* Burrage LC et al. Sodium phenylbutyrate decreases plasma branched-chain amino acids in patients with urea cycle disorders. Mol Genet Metab 113:131-5 (2014) PMID:25042691 [drug]
* Machado MC and Pinheiro da Silva F. Hyperammonemia due to urea cycle disorders: a potentially fatal condition in the intensive care setting. J Intensive Care 2:22 (2014) PMID:25908985 [drug]
* Matoori S and Leroux JC. Recent advances in the treatment of hyperammonemia. Adv Drug Deliv Rev 90:55-68 (2015) PMID:25895618 [drug]
